BPC96 peptide
Homo sapiens, Comparative Toxicogenomics Database, MeSH C555919

BPC96 peptide results in increased expression of protein:
- TP53 (PMID 20708052)

Interactions in context:
- BPC96 peptide results in decreased phosphorylation of and results in decreased activity of MAPK1 protein (PMID 20708052)
- BPC96 peptide results in decreased phosphorylation of and results in decreased activity of MAPK3 protein (PMID 20708052)
